Hephl1 (MGI:MGI:2685355)
GO-CAM causal activity model. Organism: Mus musculus.

Annotated activities:
- Hephl1 has ferroxidase activity [sequence orthology: GO_REF:0000008]
- Hephl1 acts causally upstream of or within multicellular organismal-level iron ion homeostasis [sequence orthology: PMID 20685892]